Telbivudine
Homo sapiens, Comparative Toxicogenomics Database, MeSH D000077712

Telbivudine results in decreased expression of protein:
- MT-CO2, NDUFB8 (PMID 37659625)

Effects on cell and tissue processes:
- Telbivudine results in decreased mitochondrial DNA replication, in Muscles (PMID 37659625)
